Organism: Homo sapiens

Regulation collected from pathway and interaction resources:
1. MYC (Myc proto-oncogene protein) induces transcription of [this gene product] [ExTRI, HOCOMOCO, JASPAR, TRRUST, DoRothEA confidence C; PMID 21531700]
2. Small molecules without a cited paper, each acts on [this gene product]: 60700, 60838 [CancerDrugsDB]

Intercellular roles and location: intracellular, receptor, transmembrane

Target: TOP1MT
Identifier: Q969P6
Protein name: DNA topoisomerase I, mitochondrial